L-valine biosynthesis in Synechocystis sp. (strain ATCC 27184 / PCC 6803 / Kazusa)

Class: Amino-acid biosynthesis

Sub-pathway: L-valine from pyruvate
Step 1 of 4: Acetolactate synthase small subunit, gene ilvH (sll0065), UniProt Q55141, EC 2.2.1.6
  2 pyruvate + H(+) = (2S)-2-acetolactate + CO2 [RHEA:25249]
Step 2 of 4: Ketol-acid reductoisomerase (NADP(+)), gene ilvC (sll1363), UniProt P29107, EC 1.1.1.86
  (2R)-2,3-dihydroxy-3-methylbutanoate + NADP(+) = (2S)-2-acetolactate + NADPH + H(+) [RHEA:22068]
  (2R,3R)-2,3-dihydroxy-3-methylpentanoate + NADP(+) = (S)-2-ethyl-2-hydroxy-3-oxobutanoate + NADPH + H(+) [RHEA:13493]
  Cofactors: Mg(2+)
  Evidence for the pathway: by sequence model
Step 3 of 4: Dihydroxy-acid dehydratase, gene ilvD (slr0452), UniProt P74689, EC 4.2.1.9
  (2R)-2,3-dihydroxy-3-methylbutanoate => 3-methyl-2-oxobutanoate + H2O [RHEA:24809]
  (2R,3R)-2,3-dihydroxy-3-methylpentanoate => (S)-3-methyl-2-oxopentanoate + H2O [RHEA:27694]
  Cofactors: [2Fe-2S] cluster, Mg(2+)
  Function: Functions in the biosynthesis of branched-chain amino acids. Catalyzes the dehydration of (2R,3R)-2,3-dihydroxy-3-methylpentanoate (2,3-dihydroxy-3-methylvalerate) into 2-oxo-3-methylpentanoate (2-oxo-3-methylvalerate) and of (2R)-2,3-dihydroxy-3-methylbutanoate (2,3-dihydroxyisovalerate) into 2-oxo-3-methylbutanoate (2-oxoisovalerate), the penultimate precursor to L-isoleucine and L-valine, respectively.
  Evidence for the pathway: by sequence model
Step 4 of 4: Probable branched-chain-amino-acid aminotransferase, gene ilvE (slr0032), UniProt P54691, EC 2.6.1.42
  L-leucine + 2-oxoglutarate = 4-methyl-2-oxopentanoate + L-glutamate [RHEA:18321]
  L-isoleucine + 2-oxoglutarate = (S)-3-methyl-2-oxopentanoate + L-glutamate [RHEA:24801]
  L-valine + 2-oxoglutarate = 3-methyl-2-oxobutanoate + L-glutamate [RHEA:24813]
  Cofactors: pyridoxal 5'-phosphate
